SC4MOL, methylsterol monooxygenase 1 (Macaca mulatta)

Lipid-related gene in the LIPID MAPS Proteome Database (LMP014796). Gene ID 705106. UniProt F7HR97.

Synonyms: MSMO1;
Map Location: chromosome:5
KEGG pathways: Metabolic pathways; Steroid biosynthesis
GO function: iron ion binding (IEA); oxidoreductase activity (IEA)
GO process: fatty acid biosynthetic process (IEA)
GO component: integral component of membrane (IEA)
Domains: Fatty_acid_hydroxylase